MNXR163665: germacra-1(10),4,11(13)-trien-12-oate,[reduced NADPH---hemoprotein reductase]:oxygen oxidoreductase (6alpha-hydroxylating)

Reaction: 6alpha-hydroxygermacra-1(10),4,11(13)-trien-12-oate + [Oxidized NADPH---hemoprotein reductase] + H2O = germacra-1(10),4,11(13)-trien-12-oate + [Reduced NADPH---hemoprotein reductase] + O2
Not balanced or not checked.
Compounds:
- 6alpha-hydroxygermacra-1(10),4,11(13)-trien-12-oate (MNXM147869; chebi:141318), C15H21O3, charge -1, SMILES C=C(C(=O)[O-])[C@@H]1CC/C(C)=C/CC/C(C)=C/[C@H]1O
- [Oxidized NADPH---hemoprotein reductase] (MNXM729103; keggC:C03161)
- H2O (WATER; mnx:WATER), H2O, charge 0, SMILES [H]O[H]
- germacra-1(10),4,11(13)-trien-12-oate (MNXM1830; chebi:61301), C15H21O2, charge -1, SMILES C=C(C(=O)[O-])[C@H]1C/C=C(\C)CC/C=C(\C)CC1
- [Reduced NADPH---hemoprotein reductase] (MNXM728239; keggC:C03024)
- O2 (MNXM735438; chebi:15379), O2, charge 0, SMILES O=O
EC numbers: 1.14.14.150 (costunolide synthase)

The same reaction in each source database:
- KEGG R12131 (germacra-1(10),4,11(13)-trien-12-oate,[reduced NADPH---hemoprotein reductase]:oxygen oxidoreductase (6alpha-hydroxylating)): Germacrene A acid + [Reduced NADPH---hemoprotein reductase] + Oxygen <=> 6alpha-Hydroxygermacra-1(10),4,11(13)-trien-12-oate + [Oxidized NADPH---hemoprotein reductase] + H2O
